Organism: Homo sapiens
EC: 2.7.7.7

Reactions:
Deoxynucleoside triphosphate + DNA(n) = Pyrophosphate + DNA(n + 1) (experimental data)

Pathways:
Fanconi anemia pathway (map03460)

Associated metabolites:
Pyrophosphate

Gene Ontology:
Biological process: DNA repair; DNA replication
Cellular component: nucleus
Molecular function: DNA binding; DNA-directed DNA polymerase activity

Protein: DNA polymerase nu (gene POLN, UniProt Q7Z5Q5, HMDBP11717, locus 4p16.3)